Possible Homo sapiens genes, matched automatically to the figure's text: CTNNB1, CDC42, RAC1, RHOA

Caption: TGF-β non-canonical signaling pathway. After ligand binding, several different branching signaling pathways can be activated in malignant cells, such as Notch signaling, MAP kinases, AKT/PKB pathway, GTP-binding proteins pathway, PTK pathway, NF-κB and Wnt/β-catenin pathway
Paper: TGF-β – an excellent servant but a bad master. Lenka Kubiczkova, et al. J Transl Med. 2012;10:183-183. PMC3494542, F3
Pathway figure: TGFB non-canonical signaling pathway
